Pathway figure: Computed free energy profile for the classical Heck-type pathway starting from intermediate 2
Paper: Gold Is Not
Palladium: Linear Selectivity in Gold-Catalyzed
Heck-Type Arylation via an Allylic Deprotonation–Coupling (ADC)
Mechanism. Kaveh Farshadfar, et al. Inorg Chem. 2025 Oct 29;64(44). PMC12606697, F2

Caption: (a) Computed free energy profile for the classical Heck-type pathway starting from intermediate 2. The 1,2-insertion route is predicted to be more favorable than the 2,1-insertion route, in contrast with experimental observations. (b) Energy reference structure used in the calculations. (c) Benchmark calculations at different levels of theory confirming that the 1,2-insertion pathway consistently exhibits lower activation barriers than the 2,1-insertion pathway. The relative Gibbs free energy values are given in kcal/mol
